acetylputrescine deacetylase
EC 3.5.1.62
Class: Hydrolases > Acting on carbon-nitrogen bonds, other than peptide bonds > In linear amides
Systematic name: N-acetylputrescine acetylhydrolase

## Reaction
- N-acetylputrescine + H2O = acetate + putrescine

## Reactions in KEGG
- N-Acetylputrescine + H2O <=> Acetate + Putrescine (R01156)

## Substrates
- N-acetylputrescine; H2O

## Products
- acetate; putrescine

## Pathways
- Arginine and proline metabolism (map00330)
- Metabolic pathways (map01100)

## Comment
- The enzyme from Micrococcus luteus also acts on N8-acetylspermidine and acetylcadaverine, but more slowly.

## History
- EC 3.5.1.62 created 1989

## References
- Suzuki O et al. Acetylputrescine deacetylase from Micrococcus luteus K-11. Biochim Biophys Acta 882:140-142 (1986)
